formestane
Oncorhynchus mykiss, Comparative Toxicogenomics Database, MeSH C014594

Formestane results in decreased activity of protein:
- CYP19A1, CYP19A2 (PMID 17081805)
